UDPglucose:dolichyl-phosphate beta-D-glucosyltransferase
KEGG reaction R01005

## Equation
UDP-glucose + Dolichyl phosphate <=> UDP + Dolichyl beta-D-glucosyl phosphate

## Compounds
UDP (C00015, C9H14N2O12P2)
UDP-glucose (C00029, C15H24N2O17P2)
Dolichyl phosphate (C00110, C20H37O4P(C5H8)n)
Dolichyl beta-D-glucosyl phosphate (C01246, C26H47O9P(C5H8)n)

## Substrate-product pairs
UDP / UDP-glucose (RC00005)
Dolichyl phosphate / Dolichyl beta-D-glucosyl phosphate (RC00005)

## Pathways
N-Glycan biosynthesis (map00510)
Metabolic pathways (map01100)

## Modules
N-glycan precursor biosynthesis (M00055)

## Enzymes
dolichyl-phosphate beta-glucosyltransferase (EC 2.4.1.117)

## Orthologs
dolichyl-phosphate beta-glucosyltransferase (ALG5, K00729): human ALG5; budding yeast ALG5; Arabidopsis AT2G39630

## Cross-references
RHEA: 15404
